OptFlux repository model iCyh755: Fatty Acid Degradation
Organism: an organism that the file does not name
2 reactions and 1 gene.
The model file names no subsystems; reactions are grouped by the subsystem or pathway that their identifiers have in BiGG, VMH, KEGG or MetaCyc, so a group may be only a fragment of its pathway.

reaction | equation | compartment | EC | gene rule | PMID
rxn03251: Hexanoyl-CoA:(acceptor) 2,3-oxidoreductase | FADH2 + (2E)-Hexenoyl-CoA -> FAD + Hexanoyl-CoA | cytosol | 1.3.99.2 | Cyan8802_0026 | -
rxn00872: Butanoyl-CoA:oxygen 2-oxidoreductase | FADH2 + Crotonyl-CoA -> FAD + Butyryl-CoA | cytosol | 1.3.99.2 | Cyan8802_0026 | -